Organism: Nitratidesulfovibrio vulgaris (strain ATCC 29579 / DSM 644 / CCUG 34227 / NCIMB 8303 / VKM B-1760 / Hildenborough) (Desulfovibrio vulgaris)

Sub-pathway: 7,8-dihydroneopterin triphosphate from GTP
Step 1 of 1: GTP cyclohydrolase FolE2, gene folE2 (DVU_2892), UniProt Q727G3, EC 3.5.4.16
  GTP + H2O = 7,8-dihydroneopterin 3'-triphosphate + formate + H(+) [RHEA:17473]
  Evidence for the pathway: by sequence model

Pathway: 7,8-dihydroneopterin triphosphate biosynthesis (cofactor biosynthesis) in Nitratidesulfovibrio vulgaris (strain ATCC 29579 / DSM 644 / CCUG 34227 / NCIMB 8303 / VKM B-1760 / Hildenborough) (Desulfovibrio vulgaris).
